Reaction: (R)-2-methylpyrrolidine (MNXM146331) + NADP(+) (MNXM5) = 2-methyl-1-pyrroline (MNXM146344) + H(+) (MNXM1) + NADPH (MNXM738702)
Mass and charge balanced.
Compounds:
- (R)-2-methylpyrrolidine (MNXM146331; chebi:78222), C5H12N, charge 1, SMILES C[C@@H]1CCC[NH2+]1
- NADP(+) (MNXM5; chebi:58349), C21H25N7O17P3, charge -3, SMILES NC(=O)C1=CC=C[N+]([C@@H]2O[C@H](COP(=O)([O-])OP(=O)([O-])OC[C@H]3O[C@@H](N4C=NC5=C4N=CN=C5N)[C@H](OP(=O)([O-])[O-])[C@@H]3O)[C@@H](O)[C@H]2O)=C1
- 2-methyl-1-pyrroline (MNXM146344; chebi:78220), C5H10N, charge 1, SMILES CC1=[NH+]CCC1
- H(+) (MNXM1; mnx:PROTON), H, charge 1, SMILES [H+]
- NADPH (MNXM738702; chebi:57783), C21H26N7O17P3, charge -4, SMILES NC(=O)C1=CN([C@@H]2O[C@H](COP(=O)([O-])OP(=O)([O-])OC[C@H]3O[C@@H](N4C=NC5=C4N=CN=C5N)[C@H](OP(=O)([O-])[O-])[C@@H]3O)[C@@H](O)[C@H]2O)C=CC1

The same reaction in each source database:
- KEGG: (R)-2-Methylpyrrolidine + NADP+ <=> 2-Methyl-1-pyrroline + NADPH + H+
- MetaCyc: (R)-2-methylpyrrolidine + NADP+ = 2-methyl-1-pyrroline + NADPH + H+
- Rhea: (R)-2-methylpyrrolidine + NADP(+) = 2-methyl-1-pyrroline + NADPH + H(+)
- ModelSEED: NADP + (R)-2-Methylpyrrolidine = NADPH + H+ + 2-Methyl-1-pyrroline

Names: (R)-2-methylpyrrolidine:NADP+ 2-oxidoreductase; 2-methyl-1-pyrroline reductase
EC numbers: 1.5.1.48 (2-methyl-1-pyrroline reductase)
Source identifiers: KEGG R10730, MetaCyc RXN-15301, Rhea 41404, ModelSEED rxn40464
MetaNetX MNXR114048
